Pathway figure: Intersection between polyamine biosynthesis, carbohydrate metabolism, and the capsule in pneumococci
Paper: Polyamine Synthesis Effects Capsule Expression by Reduction of Precursors in Streptococcus pneumoniae. Moses B. Ayoola, et al. Front Microbiol. 2019;10:1996. PMC6727871, F5

Caption: Intersection between polyamine biosynthesis, carbohydrate metabolism, and the capsule in pneumococci. Interconnected metabolic pathways in a putative lysine decarboxylase synthesis deficient strain of S. pneumoniae TIGR4 (ΔcadA) analyzed by RNA-Seq and metabolomics identified specific molecular mechanisms that could result in reduced intracellular levels of the constituents of the serotype four capsule and PG repeat structures. Enzymatic reactions are shown as black arrows and multi-step reactions are represented by a broken arrow. Changes in gene (italicized) and metabolite levels in ΔcadA relative to the wild-type strain are shown (red represents decrease and blue represents increase). Deletion of cadA results in reduced expression of genes encoding biosynthesis pathways of polyamines such as putrescine, spermidine, and spermine and precursor amino acid lysine. Accumulation of arginosuccinate, an intermediate for the biosynthesis of arginine supports the notion of overall reduction in polyamine synthesis in ΔcadA. Impaired polyamine synthesis renders pneumococci incapable of UDP-Glu to UDP-Gal interconversion, i.e., Leloir pathway (gray square), that could reduce the carbon flux through glycolysis (yellow rectangle). Despite increased carbon flux toward G3P, a glycolytic intermediate, through tagatose metabolism, changes in the levels of metabolites of glycolysis indicate reduced carbon flux. RNA-Seq data indicated that G3P is routed through the PPP (green square), and enhanced PPP activity will result in increased nucleotide synthesis. Changes in amino and nucleotide sugar metabolism (blue square) will result in reduced intracellular levels of UDP-GlcNAc, a precursor for three N-acetylated sugars in the serotype 4 capsule repeat unit (precursor nucleotide sugars shown in the open oval). Impaired Leloir pathway and UDP-GlcNAc synthesis will limit the availability of CPS precursors. Changes in metabolism in ΔcadA, such as reduced glycolytic activity, altered UDP-GlcNAc metabolism and lysine synthesis impacts the assembly of the PG repeat unit (open rectangle) disaccharide and pentapeptide (light green rectangle). Polymerization of PG repeat units generates the cell wall which provides attachment for the capsule.
